A KEGG ortholog group

## Functional classification
  KEGG Orthology (KO) > Brite Hierarchies > Protein families: genetic information processing > Transcription factors
  Transcription factors > Prokaryotic type > Helix-turn-helix > CRP/FNR family

The ortholog described above: CRP/FNR family transcriptional regulator, LitR-dependent transcriptional activator
KEGG ortholog K22490
Symbol: ldrP

## Cross-references
  COG: COG0664

## References
  Takano H et al. LdrP, a cAMP receptor protein/FNR family transcriptional regulator, serves as a positive regulator for the light-inducible gene cluster in the megaplasmid of Thermus thermophilus. Microbiology 160:2650-60 (2014) doi:10.1099/mic.0.082263-0
